Source: MetaCyc pathway diagram

Processes:
1. chorismate <=> isochorismate
   catalysed by: VibC; PchA; isochorismate synthase; MenF (needs or is activated by Mg2+) (inhibited by 2-mercaptoethanol, L-dithiothreitol, N-ethylmaleimide); DhbC; salicylate synthase; isochorismate synthase [chloroplast]; EntC; MenF
2. isochorismate => salicylate + pyruvate
   catalysed by: PchB; salicylate synthase

The pathway described above is: salicylate biosynthesis I

Identifier: PWY-6406
